EC 1.14.17.1, dopamine beta-monooxygenase (SABIO-RK enzyme)
Other names: 3,4-dihydroxyphenethylamine,ascorbate:oxygen oxidoreductase (beta-hydroxylating); dopamine beta-hydroxylase; MDBH (membrane-associated dopamine beta-monooxygenase); SDBH (soluble dopamine beta-monooxygenase); dopamine-B-hydroxylase; oxygenase, dopamine beta-mono-; 3,4-dihydroxyphenethylamine beta-oxidase; 4-(2-aminoethyl)pyrocatechol beta-oxidase; dopa beta-hydroxylase; dopamine beta-oxidase; dopamine hydroxylase; phenylamine beta-hydroxylase; (3,4-dihydroxyphenethylamine)beta-mono-oxygenase; DbetaM
Class: Oxidoreductases > Acting on paired donors with incorporation of molecular oxygen > With ascorbate as one donor, and incorporation of one atom of oxygen

Reactions measured:
- O2 + L-Ascorbate + Dopamine <-> H2O + L-Noradrenaline + Dehydroascorbate
- O2 + Tyramine + N-(4-Chlorophenyl)-N'-hydroxyguanidine <-> H2O + 1-(4-Hydroxyphenyl)-2-aminoethanol + N-(4-Chlorophenyl)-N'-nitrosoimine
- O2 + Tyramine + N-(4-Methoxyphenyl)-N'-hydroxyguanidine <-> H2O + 1-(4-Hydroxyphenyl)-2-aminoethanol + N-(4-Methoxyphenyl)-N'-nitrosoimine
- O2 + L-Ascorbate + 4-(Trifluoromethyl)phenethylamine <-> H2O + Dehydroascorbate + 4-(Trifluoromethyl)phenylethanolamine
- O2 + L-Ascorbate + 2-Phenylethylamine <-> H2O + Phenylethanolamine + Dehydroascorbate
- O2 + L-Ascorbate + Tyramine <-> H2O + Dehydroascorbate + 1-(4-Hydroxyphenyl)-2-aminoethanol